Organism: Azorhizobium caulinodans (strain ATCC 43989 / DSM 5975 / JCM 20966 / LMG 6465 / NBRC 14845 / NCIMB 13405 / ORS 571)

Sub-pathway: malonyl-CoA from acetyl-CoA
Step 1 of 1: Acetyl-coenzyme A carboxylase carboxyl transferase subunit alpha, gene accA (AZC_3315), UniProt A8IHS4, EC 2.1.3.15
  N(6)-carboxybiotinyl-L-lysyl-[protein] + acetyl-CoA = N(6)-biotinyl-L-lysyl-[protein] + malonyl-CoA [RHEA:54728]
  Location: Cytoplasm
  Function: Component of the acetyl coenzyme A carboxylase (ACC) complex. First, biotin carboxylase catalyzes the carboxylation of biotin on its carrier protein (BCCP) and then the CO(2) group is transferred by the carboxyltransferase to acetyl-CoA to form malonyl-CoA.
  Evidence for the pathway: by sequence model
Step 1 of 1: Acetyl-coenzyme A carboxylase carboxyl transferase subunit beta, gene accD (AZC_1024), UniProt A8HQ90, EC 2.1.3.15
  N(6)-carboxybiotinyl-L-lysyl-[protein] + acetyl-CoA = N(6)-biotinyl-L-lysyl-[protein] + malonyl-CoA [RHEA:54728]
  Location: Cytoplasm
  Function: Component of the acetyl coenzyme A carboxylase (ACC) complex. Biotin carboxylase (BC) catalyzes the carboxylation of biotin on its carrier protein (BCCP) and then the CO(2) group is transferred by the transcarboxylase to acetyl-CoA to form malonyl-CoA.
  Evidence for the pathway: by sequence model

Pathway: malonyl-CoA biosynthesis (lipid metabolism) in Azorhizobium caulinodans (strain ATCC 43989 / DSM 5975 / JCM 20966 / LMG 6465 / NBRC 14845 / NCIMB 13405 / ORS 571).
